Organism: Homo sapiens
EC: 3.4.21.5
Specific function: Thrombin, which cleaves bonds after Arg and Lys, converts fibrinogen to fibrin and activates factors V, VII, VIII, XIII, and, in complex with thrombomodulin, protein C. Functions in blood homeostasis, inflammation and wound healing.
Domains: Trypsin (PF00089), Kringle (PF00051), Gla (PF00594), Thrombin_light (PF09396)

Associated metabolites:
Fibrin

Pathways:
Complement and coagulation cascades (map04610); Coronavirus disease - COVID-19 (map05171); Neuroactive ligand-receptor interaction (map04080); Pathogenic Escherichia coli infection (map05130); Phospholipase D signaling pathway (map04072); Platelet activation (map04611); Regulation of actin cytoskeleton (map04810)

Gene Ontology:
Biological process: positive regulation of release of sequestered calcium ion into cytosol; leukocyte migration; positive regulation of phosphatidylinositol 3-kinase cascade; G-protein coupled receptor signaling pathway; positive regulation of protein phosphorylation; positive regulation of blood coagulation; negative regulation of platelet activation; ER to Golgi vesicle-mediated transport; negative regulation of cytokine production involved in inflammatory response; blood coagulation, intrinsic pathway; negative regulation of fibrinolysis; regulation of blood coagulation; positive regulation of collagen biosynthetic process; antimicrobial humoral immune response mediated by antimicrobial peptide; negative regulation of astrocyte differentiation; neutrophil-mediated killing of gram-negative bacterium; negative regulation of proteolysis; positive regulation of protein localization to nucleus; positive regulation of receptor signaling pathway via JAK-STAT; fibrinolysis; cytolysis by host of symbiont cells; positive regulation of lipid kinase activity; positive regulation of phospholipase C-activating G protein-coupled receptor signaling pathway; regulation of complement activation; blood coagulation; response to wounding; positive regulation of cell growth; platelet activation; positive regulation of cell proliferation; positive regulation of reactive oxygen species metabolic process; regulation of cell shape; cellular protein metabolic process; multicellular organismal development; cell surface receptor signaling pathway; proteolysis; acute-phase response; cytosolic calcium ion homeostasis
Cellular component: extracellular space; plasma membrane; endoplasmic reticulum lumen; collagen-containing extracellular matrix; extracellular vesicular exosome; extracellular region; blood microparticle; Golgi lumen
Molecular function: lipopolysaccharide binding; receptor binding; serine-type endopeptidase activity; heparin binding; calcium ion binding; thrombospondin receptor activity; enzyme activator activity; growth factor activity

References:
PMID 19159218, PMID 14702039, PMID 15489334, PMID 16335952, PMID 14760718, PMID 15534175, PMID 10391209, PMID 19838169, PMID 24275569, PMID 19139490, PMID 22171320, PMID 2825773, PMID 14962227, PMID 6305407, PMID 8073540, PMID 266717, PMID 6323392, PMID 3759958, PMID 2856554, PMID 15885491, PMID 17244316, PMID 2583108, PMID 2369893, PMID 2374926, PMID 8251938, PMID 8071320, PMID 9214615, PMID 10051558, PMID 16763681, PMID 17685615, PMID 18291642, PMID 18362344, PMID 3771562, PMID 3567158, PMID 3801671, PMID 2719946, PMID 1354985, PMID 1421398, PMID 7865694, PMID 7792730, PMID 22028381

Protein: Prothrombin (gene F2, UniProt P00734, HMDBP13521); also called Coagulation factor II